ATP-dependent Clp protease ATP-binding subunit ClpB
KEGG ortholog K03695
Symbol: clpB

[Pathways]
- Longevity regulating pathway - multiple species (map04213)

[Diseases]
- Neutropenic disorders (H00100)
- 3-Methylglutaconic aciduria (H00754)

[Functional classification]
- KEGG Orthology (KO) > Brite Hierarchies > Protein families: genetic information processing > Chaperones and folding catalysts
- Chaperones and folding catalysts > Heat shock proteins > HSP100

[Genes in model organisms]
- Homo sapiens (human): CLPB
- Mus musculus (house mouse): Clpb
- Saccharomyces cerevisiae (budding yeast): HSP78, HSP104
- Arabidopsis thaliana (thale cress): HSP101, CLPB4, CLPB3
- Escherichia coli K-12 MG1655: clpB
- Rattus norvegicus (rat): Clpb
- Danio rerio (zebrafish): clpb
- Schizosaccharomyces pombe (fission yeast): hsp104, hsp78
- Oryza sativa japonica (Japanese rice): CLPB-M, CLPB-C, CLPB1
- Mycobacterium tuberculosis H37Rv: clpB
- Pseudomonas aeruginosa PAO1: clpB
- Synechocystis sp. PCC 6803: clpB

[Cross-references]
- COG: COG0542

[References]
- Mogk A et al. Roles of individual domains and conserved motifs of the AAA+ chaperone ClpB in oligomerization, ATP hydrolysis, and chaperone activity. J Biol Chem 278:17615-24 (2003) PMID:12624113
